Organism: Homo sapiens
Source: CellChatDB complex, pathway

Members (2):
1. ADCYAP1, ADCYAP1R1

Category: PACAP